Relations between molecules in a Homo sapiens pathway from Biofactoid.
Pathway Commons derived these pairs by rule from the database's reactions. Any PMIDs belong to those reactions, and may not test the pair.

- RBM39 controls expression of ASNS.
- arginine is consumed under control of AGMAT, ARG1.
- ASNS controls production of arginine.

Genes (4): AGMAT, ARG1, ASNS, RBM39
Small molecules (1): arginine

Pathway: Arginine reprograms metabolism in liver cancer via RBM39.